Estrone
Xenopus laevis, Comparative Toxicogenomics Database, MeSH D004970

Interactions in context:
- Estrone inhibits the reaction [[6-fluorotestosterone co-treated with Norgestrel] binds to and results in increased activity of AR.L protein] (PMID 33049310)
- Estrone binds to and results in increased activity of ESR1.L protein (PMID 33049310)
- Estrone binds to and results in increased activity of ESR2.L protein (PMID 33049310)
